# Singleton-Merten syndrome
KEGG disease H01571
Category: Congenital malformation

Singleton-Merten syndrome (SMS) is a rare autosomal-dominant multisystem disorder characterized by early and extreme aortic and valvular calcification, dental anomalies (early-onset periodontitis and root resorption), osteopenia, and acro-osteolysis. A gain-of-function mutation in interferon induced with helicase C domain 1 (IFIH1), encoding melanoma differentiation-associated protein 5 (MDA5), causes SMS through dysregulation of the human innate immune response. DDX58 mutations cause atypical SMS manifesting with variable expression of glaucoma, aortic calcification, and skeletal abnormalities without dental anomalies.

Genes:
(SGMRT1) IFIH1 (interferon induced with helicase C domain 1)
(SGMRT2) RIGI (RNA sensor RIG-I)

Pathways:
RIG-I-like receptor signaling pathway (hsa04622)

Networks:
RLR signaling (nt06519)

Classification:
Human diseases in ICD-11 classification > 20 Developmental anomalies > Multiple developmental anomalies or syndromes > LD24  Syndromes with skeletal anomalies as a major feature
Pathway-based classification of diseases > Immune system > nt06519  RLR signaling

Cross-references:
ICD-11: LD24.KY
MeSH: C537343
OMIM: 182250 616298

References:
Feigenbaum A et al. Singleton-Merten syndrome: an autosomal dominant disorder with variable expression. Am J Med Genet A 161A:360-70 (2013) doi:10.1002/ajmg.a.35732
Rutsch F et al. A specific IFIH1 gain-of-function mutation causes Singleton-Merten syndrome. Am J Hum Genet 96:275-82 (2015) PMID:25620204 [SGMRT1]
Jang MA et al. Mutations in DDX58, which encodes RIG-I, cause atypical Singleton-Merten syndrome. Am J Hum Genet 96:266-74 (2015) PMID:25620203 [SGMRT2]
